Apoptosome
Organism: Mus musculus
Complex Portal accession: CPX-3824
Also called: Apaf-1 apoptosome; Apaf-1-caspase-9 complex; Holo-apoptosome
Assembly: Hetero-22-mer

A protease complex that cleaves loops in pro-Caspase-3 (P70677) and pro-Caspase-7 (P97864) in an ATP-dependent manner to create active caspases (CPX-3803 and CPX-3947) that execute the death program. Its formation is triggered by the release of Cytochrome c (P62897) from the mitochondria in response to intrinsic cell death stimuli. When released, Cytochrome c binds to APAF1 in a 1:1 stoichiometry to trigger nucleotide exchange and stepwise assembly of a heptameric structure. Pro-Caspase-9 is then recruited to form a multimeric Apaf1-Cytochrome c - pro-Caspase-9 complex. Once recruited, pro-Caspase-9 undergoes auto-cleavage resulting in two subunits: p35 and a p10. This step leads to the formation of a proteolytically active Apoptosome.

Properties: The functional oligomerized apoptosome is a wheel-like structure that consists of a heptameric arrangement of APAF1 molecules. APAF1 consists of three fundamental units: a sensor for an apoptotic stimulus (WD40 repeats), an oligomerization unit (NB-ARC) and a caspase-recruitment domain (CARD). The formation of the apoptosome is dependent on cytochrome c and the nucleotide triphosphates ATP. TheWD40 domain of APAF1 interacts with cytochrome c. The NB-ARC region of APAF1 provides the scaffold of the oligomer, whereas the CARD domains are arranged in a ring-like manner (CARD disk) near the centre of the assembly, generating a platform competent of binding and activating Procaspase-9. The CARD disk in the fully active apoptosome is an arrangement with a final 4:3 or 4:4 APAF1-CARD/caspase-9-CARD complex.

Gene Ontology: ATP binding (GO:0005524); apoptosome (GO:0043293); cysteine-type endopeptidase activity (GO:0004197); intrinsic apoptotic signaling pathway (GO:0097193)

Components:
iron atom (CHEBI:18248), 7 copies
heme (CHEBI:30413), 7 copies
Apaf1 (Apoptotic protease-activating factor 1, UniProt O88879), 7 copies
Cycs (Cytochrome c, somatic, UniProt P62897), 7 copies
Casp9 processed chain (Caspase-9, UniProt Q8C3Q9-PRO_0000421173), 4 copies
Casp9 processed chain (Caspase-9, UniProt Q8C3Q9-PRO_0000421175), 4 copies

EC: 3.4.22.62
Evidence: biological system reconstruction evidence based on orthology evidence used in manual assertion (ECO:0005544)
References: PMID 11406413, PMID 14744432, PMID 17377525